Pathway figure: An aberrant STAT pathway is central to COVID-19
Paper: An aberrant STAT pathway is central to COVID-19. Toshifumi Matsuyama, et al. Cell Death Differ. 2020 Oct 9 :1-17. PMC7545020, F4
Possible Homo sapiens genes, matched automatically to the figure's text: TLR4, STAT3, CRP, PIAS3, HAS2, LAP, STAT1

Caption: Infection by SARS-CoV-2 intracellularly delivers NSP1 and ORF6, which efficiently inhibit STAT1 function (1). Repression of STAT1 increases STAT3 (2) activity. STAT3 upregulates PAI-1 (3) by repressing miR-34a, a PAI-1 inhibitor (4). This increased PAI-1 reciprocally activates STAT3 by blocking PIAS3, a STAT3 inhibitor (5). STAT3 can activate HAS2, a hyaluronic acid synthase, which produces hyaluronan (HA) and leads to diffuse alveolar damage (DAD) characterized by hyaline membrane formation (6). Fragments of HA (LMW-HA) activate PAI-1 (3). An escalating cycle of stimulation between STAT3 and PAI-1 begins a catastrophic cascade of events, resulting in combinations of coagulopathy/thrombosis (7), macrophage production of cytokines and chemokines (8), and profibrotic changes (9). Hypoxia eventually results, which further induces PAI-1 transcription through HIF-1α (10). This elevated PAI-1 activity then drives IL-6 production via TLR4, which in turn stimulates even more STAT3 activity (No. 11). Elevated STAT3 also activates PD-L1 in endothelial cells, leading to T cell lymphopenia (No. 12). Details of these events are described in the main text. Italicized outside labels are cell types, and non-italicized outside labels are locations. Bolded italicized text indicates disease states. Bent arrows indicate the transcriptional induction of the indicated target proteins. Straight arrows indicate direct activation. Dashed lines indicate direct inhibition.
